Curated chemical-gene interactions, Comparative Toxicogenomics Database
Organism: Mus musculus

The compound results in increased expression of protein:
- Adipoq, Cebpa, Slc2a4 (PMID 30445784)
- Cxcl15, Il6 (PMID 32671444)

The compound analog results in increased expression of protein:
- Adipoq, Cebpa, Slc2a4 (PMID 30445784)

The compound analog results in decreased expression of protein:
- Lep, Rbp4, Tnf (PMID 30445784)

The compound results in decreased expression of protein:
- Lep, Rbp4, Tnf (PMID 30445784)

Interactions in context:
- the compound inhibits the reaction [Ovalbumin results in increased expression of and results in increased phosphorylation of AKT1 protein] (PMID 37004399)
- the compound inhibits the reaction [Bisphenol A-Glycidyl Methacrylate results in increased activity of CASP3 protein] (PMID 26756871)
- the compound inhibits the reaction [Bisphenol A-Glycidyl Methacrylate results in increased activity of CASP8 protein] (PMID 26756871)
- the compound inhibits the reaction [lipopolysaccharide, Escherichia coli O111 B4 results in decreased activity of CAT protein] (PMID 26213241)
- the compound inhibits the reaction [Ovalbumin results in decreased expression of CHRM4 mRNA] (PMID 37004399)
- the compound inhibits the reaction [Ovalbumin results in increased expression of DIO1 mRNA] (PMID 37004399)
- the compound inhibits the reaction [Ovalbumin results in increased expression of GABRA1 mRNA] (PMID 37004399)
- the compound inhibits the reaction [lipopolysaccharide, Escherichia coli O111 B4 results in increased expression of HIF1A protein] (PMID 26213241)
- the compound inhibits the reaction [Ovalbumin results in increased expression of HTR3A mRNA] (PMID 37004399)
- the compound inhibits the reaction [[Lipopolysaccharides co-treated with IFNG protein] results in increased abundance of Dinoprostone] (PMID 23362215)
- the compound inhibits the reaction [[Lipopolysaccharides co-treated with IFNG protein] results in increased abundance of Nitric Oxide] (PMID 23362215)
- the compound inhibits the reaction [[Lipopolysaccharides co-treated with IFNG protein] results in increased expression of NOS2 mRNA] (PMID 23362215)
- the compound inhibits the reaction [[Lipopolysaccharides co-treated with IFNG protein] results in increased expression of NOS2 protein] (PMID 23362215)
- the compound inhibits the reaction [[Lipopolysaccharides co-treated with IFNG protein] results in increased expression of PTGS2 mRNA] (PMID 23362215)
- the compound inhibits the reaction [[Lipopolysaccharides co-treated with IFNG protein] results in increased expression of PTGS2 protein] (PMID 23362215)
- the compound inhibits the reaction [[Lipopolysaccharides co-treated with IFNG protein] results in increased phosphorylation of MAP2K1 protein] (PMID 23362215)
- the compound inhibits the reaction [[Lipopolysaccharides co-treated with IFNG protein] results in increased phosphorylation of MAP2K2 protein] (PMID 23362215)
- the compound inhibits the reaction [[Lipopolysaccharides co-treated with IFNG protein] results in increased phosphorylation of MAPK1 protein] (PMID 23362215)
- the compound inhibits the reaction [[Lipopolysaccharides co-treated with IFNG protein] results in increased phosphorylation of MAPK3 protein] (PMID 23362215)
- the compound inhibits the reaction [[Lipopolysaccharides co-treated with IFNG protein] results in increased phosphorylation of MAPK8 protein] (PMID 23362215)
- the compound inhibits the reaction [[Lipopolysaccharides co-treated with IFNG protein] results in increased phosphorylation of MAPK9 protein] (PMID 23362215)
- the compound inhibits the reaction [[Lipopolysaccharides co-treated with IFNG protein] results in increased phosphorylation of RELA protein] (PMID 23362215)
- the compound inhibits the reaction [[Lipopolysaccharides co-treated with IFNG protein] results in increased phosphorylation of SRC protein] (PMID 23362215)
- the compound inhibits the reaction [Ovalbumin results in increased expression of and results in increased phosphorylation of IKBKB protein] (PMID 37004399)
- the compound inhibits the reaction [Ovalbumin results in increased expression of IL13 protein] (PMID 37004399)
- the compound inhibits the reaction [Ovalbumin results in increased expression of IL17A protein] (PMID 37004399)
- the compound inhibits the reaction [lipopolysaccharide, Escherichia coli O111 B4 results in increased expression of IL1B protein] (PMID 26213241)
- the compound inhibits the reaction [Ovalbumin results in increased expression of IL5 protein] (PMID 37004399)
- the compound inhibits the reaction [Lipopolysaccharides results in increased phosphorylation of JUN protein] (PMID 17570322)
- the compound inhibits the reaction [lipoteichoic acid results in increased phosphorylation of JUN protein] (PMID 17570322)
- the compound affects the reaction [lipopolysaccharide, Escherichia coli O111 B4 results in increased phosphorylation of MAPK1 protein] (PMID 26892447)
- the compound affects the reaction [lipopolysaccharide, Escherichia coli O111 B4 results in increased phosphorylation of MAPK3 protein] (PMID 26892447)
- the compound inhibits the reaction [Ovalbumin results in increased expression of NCOA2 mRNA] (PMID 37004399)
- the compound inhibits the reaction [lipopolysaccharide, Escherichia coli O111 B4 results in increased degradation of NFKBIA protein] (PMID 26213241)
- the compound inhibits the reaction [lipopolysaccharide, Escherichia coli O111 B4 results in increased expression of NOS2 protein] (PMID 26892447)
- the compound inhibits the reaction [Lipopolysaccharides results in increased expression of NOS2 mRNA] (PMID 17570322)
- the compound inhibits the reaction [Lipopolysaccharides results in increased expression of NOS2 protein] (PMID 17570322)
- the compound inhibits the reaction [lipoteichoic acid results in increased expression of NOS2 mRNA] (PMID 17570322)
- the compound inhibits the reaction [lipoteichoic acid results in increased expression of NOS2 protein] (PMID 17570322)
- the compound inhibits the reaction [Etoposide results in decreased expression of OGG1 mRNA] (PMID 23872129)
- the compound inhibits the reaction [Ovalbumin results in increased expression of PIK3CA protein] (PMID 37004399)
- the compound inhibits the reaction [Ovalbumin results in increased expression of PRSS1 mRNA] (PMID 37004399)
- the compound inhibits the reaction [Ovalbumin results in increased expression of PTGS1 mRNA] (PMID 37004399)
- the compound inhibits the reaction [lipopolysaccharide, Escherichia coli O111 B4 results in increased expression of PTGS2 protein] (PMID 26892447)
- the compound inhibits the reaction [lipopolysaccharide, Escherichia coli O111 B4 results in increased phosphorylation of RELA protein] (PMID 26213241)
- the compound inhibits the reaction [Ovalbumin results in increased expression of RUNX1T1 mRNA] (PMID 37004399)
- the compound inhibits the reaction [lipopolysaccharide, Escherichia coli O111 B4 results in increased expression of TNF protein] (PMID 26213241)
- the compound inhibits the reaction [Ovalbumin results in increased expression of TNF protein] (PMID 37004399)

Effects on cell and tissue processes:
- the compound results in increased beta-galactosidase activity, in Breast, Cell Line, Tumor (PMID 32671444)
- the compound analog results in decreased cellular metabolic process, in 3T3-L1 Cells, Adipocytes (PMID 30445784)
- the compound results in decreased cellular metabolic process, in Breast, Cell Line, Tumor (PMID 32671444)
- the compound results in decreased cellular metabolic process, in 3T3-L1 Cells, Adipocytes (PMID 30445784)
- the compound analog results in increased glucose import, in 3T3-L1 Cells, Adipocytes (PMID 30445784)
- the compound results in increased glucose import, in 3T3-L1 Cells, Adipocytes (PMID 28854906, 30445784)
- [the compound results in increased glucose import] which results in increased import of 2-(N-(7-nitrobenz-2-oxa-1,3-diazol-4-yl)amino)-2-deoxyglucose, in 3T3-L1 Cells, Adipocytes (PMID 28854906)
- the compound inhibits the reaction [Ovalbumin results in increased inflammatory response], in Lung (PMID 37004399)
- the compound analog results in increased lipid droplet formation, in 3T3-L1 Cells, Adipocytes (PMID 30445784)
- the compound results in increased lipid droplet formation, in 3T3-L1 Cells, Adipocytes (PMID 30445784)
- the compound inhibits the reaction [lipopolysaccharide, Escherichia coli O111 B4 results in increased lipid oxidation], in Lung (PMID 26213241)
- the compound inhibits the reaction [[lipopolysaccharide, Escherichia coli O111 B4 results in increased lipid oxidation] which results in increased abundance of Malondialdehyde], in Lung (PMID 26213241)
- the compound inhibits the reaction [Etoposide affects negative regulation of DNA repair], in Bone Marrow (PMID 23872129)
- the compound inhibits the reaction [Bisphenol A-Glycidyl Methacrylate results in increased positive regulation of apoptotic process], in RAW 264.7 Cells (PMID 26756871)
- the compound inhibits the reaction [Etoposide affects positive regulation of apoptotic process], in Bone Marrow (PMID 23872129)
- the compound inhibits the reaction [Etoposide results in increased positive regulation of cellular response to oxidative stress], in Bone Marrow (PMID 23872129)
- [the compound inhibits the reaction [Etoposide results in decreased expression of OGG1 mRNA]] which affects positive regulation of DNA repair, in Bone Marrow (PMID 23872129)
- the compound inhibits the reaction [[Lipopolysaccharides co-treated with IFNG protein] results in increased positive regulation of ERK1 and ERK2 cascade], in Microglia, Cell Line, Transformed (PMID 23362215)
- the compound inhibits the reaction [lipopolysaccharide, Escherichia coli O111 B4 results in decreased positive regulation of glutathione peroxidase activity], in Lung (PMID 26213241)
- the compound inhibits the reaction [[lipopolysaccharide, Escherichia coli O111 B4 results in decreased positive regulation of glutathione peroxidase activity] which results in decreased abundance of Glutathione], in Lung (PMID 26213241)
- the compound inhibits the reaction [lipopolysaccharide, Escherichia coli O111 B4 results in increased positive regulation of neutrophil chemotaxis], in Lung (PMID 26213241)
- the compound inhibits the reaction [lipopolysaccharide, Escherichia coli O111 B4 results in decreased positive regulation of superoxide dismutase activity], in Lung (PMID 26213241)

Compound: wogonin (MeSH C085514)
